Overexpression of stathmin plays a pivotal role in the metastasis of esophageal squamous cell carcinoma
Overexpression of stathmin plays a pivotal role in the metastasis of esophageal squamous cell carcinoma. Gaijing Han, et al. Oncotarget. 2017 Sep 5;8(37):61742-61760. PMC5617461, Figure 9

Overexpression of stathmin increased the number of cellular adhesion molecules and the level cytokeratin 17 of intermediate filaments, promoting cell invasion and migration via the FN/integrinα5β1/FAK signaling pathway. The red arrows indicate the upregulated genes.

Possible Homo sapiens genes, matched automatically to the figure's text: KRT17, KRT15, STMN1, KRT16, ITGA1, ITGB1, KRT13, GBP1, FOS, JUN
